Organism: Streptococcus pyogenes serotype M3 (strain SSI-1)

Sub-pathway: L-seryl-tRNA(Sec) from L-serine and tRNA(Sec)
Step 1 of 1: Serine--tRNA ligase, gene serS (SPs0350), UniProt P0DG57, EC 6.1.1.11
  tRNA(Ser) + L-serine + ATP = L-seryl-tRNA(Ser) + AMP + diphosphate + H(+) [RHEA:12292]
  tRNA(Sec) + L-serine + ATP = L-seryl-tRNA(Sec) + AMP + diphosphate + H(+) [RHEA:42580]
  Location: Cytoplasm
  Function: Catalyzes the attachment of serine to tRNA(Ser). Is also able to aminoacylate tRNA(Sec) with serine, to form the misacylated tRNA L-seryl-tRNA(Sec), which will be further converted into selenocysteinyl-tRNA(Sec).
  Evidence for the pathway: by sequence model

Pathway: selenocysteinyl-tRNA(Sec) biosynthesis (aminoacyl-trna biosynthesis) in Streptococcus pyogenes serotype M3 (strain SSI-1).
